IMP biosynthesis via de novo pathway in Prochlorococcus marinus (strain MIT 9301)

Class: Purine metabolism

Sub-pathway: 5-formamido-1-(5-phospho-D-ribosyl)imidazole-4-carboxamide from 5-amino-1-(5-phospho-D-ribosyl)imidazole-4-carboxamide (10-formyl THF route)
Step 1 of 1: Bifunctional purine biosynthesis protein PurH, gene purH (P9301_02891), UniProt A3PAY7, EC 2.1.2.3, 3.5.4.10
  (6R)-10-formyltetrahydrofolate + 5-amino-1-(5-phospho-beta-D-ribosyl)imidazole-4-carboxamide = 5-formamido-1-(5-phospho-D-ribosyl)imidazole-4-carboxamide + (6S)-5,6,7,8-tetrahydrofolate [RHEA:22192]
  IMP + H2O = 5-formamido-1-(5-phospho-D-ribosyl)imidazole-4-carboxamide [RHEA:18445]
  Evidence for the pathway: by sequence model

Sub-pathway: IMP from 5-formamido-1-(5-phospho-D-ribosyl)imidazole-4-carboxamide
Step 1 of 1: Bifunctional purine biosynthesis protein PurH, gene purH (P9301_02891), UniProt A3PAY7, EC 2.1.2.3, 3.5.4.10
  (6R)-10-formyltetrahydrofolate + 5-amino-1-(5-phospho-beta-D-ribosyl)imidazole-4-carboxamide = 5-formamido-1-(5-phospho-D-ribosyl)imidazole-4-carboxamide + (6S)-5,6,7,8-tetrahydrofolate [RHEA:22192]
  IMP + H2O = 5-formamido-1-(5-phospho-D-ribosyl)imidazole-4-carboxamide [RHEA:18445]
  Evidence for the pathway: by sequence model

Sub-pathway: N(2)-formyl-N(1)-(5-phospho-D-ribosyl)glycinamide from N(1)-(5-phospho-D-ribosyl)glycinamide (formate route)
Step 1 of 1: Formate-dependent phosphoribosylglycinamide formyltransferase, gene purT (P9301_10931), UniProt A3PD91, EC 6.3.1.21
  N(1)-(5-phospho-beta-D-ribosyl)glycinamide + formate + ATP => N(2)-formyl-N(1)-(5-phospho-beta-D-ribosyl)glycinamide + ADP + phosphate + H(+) [RHEA:24829]
  Evidence for the pathway: by sequence model

Sub-pathway: 5-amino-1-(5-phospho-D-ribosyl)imidazole from N(2)-formyl-N(1)-(5-phospho-D-ribosyl)glycinamide
Step 1 of 2: Phosphoribosylformylglycinamidine synthase subunit PurL, gene purL (P9301_00021), UniProt A3PA50, EC 6.3.5.3
  N(2)-formyl-N(1)-(5-phospho-beta-D-ribosyl)glycinamide + L-glutamine + ATP + H2O = 2-formamido-N(1)-(5-O-phospho-beta-D-ribosyl)acetamidine + L-glutamate + ADP + phosphate + H(+) [RHEA:17129]
  Location: Cytoplasm
  Evidence for the pathway: by sequence model
Step 2 of 2: Phosphoribosylformylglycinamidine cyclo-ligase, gene purM (P9301_17811), UniProt A3PF79, EC 6.3.3.1
  2-formamido-N(1)-(5-O-phospho-beta-D-ribosyl)acetamidine + ATP = 5-amino-1-(5-phospho-beta-D-ribosyl)imidazole + ADP + phosphate + H(+) [RHEA:23032]
  Location: Cytoplasm
  Evidence for the pathway: by sequence model
